# S-adenosyl-L-methionine:3,4-dihydroxy-trans-cinnamate 3-O-methyltransferase
KEGG reaction R06577

## Equation
5-Hydroxyconiferyl alcohol + S-Adenosyl-L-methionine <=> Sinapyl alcohol + S-Adenosyl-L-homocysteine

## Compounds
  S-Adenosyl-L-methionine (C00019, C15H22N6O5S)
  S-Adenosyl-L-homocysteine (C00021, C14H20N6O5S)
  Sinapyl alcohol (C02325, C11H14O4)
  5-Hydroxyconiferyl alcohol (C12205, C10H12O4)

## Substrate-product pairs
  S-Adenosyl-L-methionine / S-Adenosyl-L-homocysteine (RC00003)
  Sinapyl alcohol / 5-Hydroxyconiferyl alcohol (RC00392)

## Pathways
  Phenylpropanoid biosynthesis (map00940)
  Biosynthesis of secondary metabolites (map01110)

## Enzymes
  caffeate O-methyltransferase (EC 2.1.1.68)

## Orthologs
  caffeic acid 3-O-methyltransferase / acetylserotonin O-methyltransferase / flavone 3'-O-methyltransferase (COMT, K13066): Arabidopsis OMT1

## Comment
  caffeic acid O-methyltransferase
